Smim26 (MGI:MGI:2685407)
Organism: Mus musculus
Type: Gene Ontology causal activity model

Annotated activities:
- Smim26 has no recorded molecular function [no data found: GO_REF:0000015]
- Smim26 has no recorded biological process [no data found: GO_REF:0000015]
Other statements:
- Smim26 (located in mitochondrion) [high throughput direct assay: PMID 18614015]